A compound

[Properties]
* Formula: C15H17N3
* Exact mass: 239.1422
* Mol weight: 239.32

[Reactions]
* Anabasine <=> this compound (R06743)

[Pathways]
* Tropane, piperidine and pyridine alkaloid biosynthesis (map00960)

This compound is Anatalline.
KEGG compound C12454

[Cross-references]
* PubChem: 582844
* ChEBI: 31211
* KNApSAcK: C00025768
* J-GLOBAL: J92.905K
